Organism: Arabidopsis thaliana
Source: PlantGSEA

Genes (9):
AIM1, AT4G16800, DCI1, ECHIA, ECI1, HCD1, IBR10, MFP2, PAS2

Gene set: FATTY_ACID_BETA;-OXIDATION_IV_
fatty acid beta;-oxidation IV (unsaturated, even number)
Collection: other
